A KEGG ortholog group

Reactions catalysed:
Pyruvate + Thiamin diphosphate <=> 2-(alpha-Hydroxyethyl)thiamine diphosphate + CO2 (R00014)
Pyruvate + CoA + NAD+ <=> Acetyl-CoA + CO2 + NADH + H+ (R00209)
Pyruvate + Enzyme N6-(lipoyl)lysine <=> [Dihydrolipoyllysine-residue acetyltransferase] S-acetyldihydrolipoyllysine + CO2 (R01699)
2-(alpha-Hydroxyethyl)thiamine diphosphate + Enzyme N6-(lipoyl)lysine <=> [Dihydrolipoyllysine-residue acetyltransferase] S-acetyldihydrolipoyllysine + Thiamin diphosphate (R03270)

Pathways:
Glycolysis / Gluconeogenesis (map00010)
Citrate cycle (TCA cycle) (map00020)
Pyruvate metabolism (map00620)
Lipoic acid metabolism (map00785)
Metabolic pathways (map01100)
Biosynthesis of secondary metabolites (map01110)
Microbial metabolism in diverse environments (map01120)
Carbon metabolism (map01200)
2-Oxocarboxylic acid metabolism (map01210)
HIF-1 signaling pathway (map04066)
Glucagon signaling pathway (map04922)
Central carbon metabolism in cancer (map05230)
Diabetic cardiomyopathy (map05415)

Modules:
Pyruvate oxidation, pyruvate => acetyl-CoA (M00307)

Diseases:
Pyruvate dehydrogenase complex deficiency (H00072)
Pyruvate dehydrogenase E1-beta deficiency (H01998)

Functional classification:
Enzymes > 1. Oxidoreductases > 1.2  Acting on the aldehyde or oxo group of donors > 1.2.4  With a disulfide as acceptor > 1.2.4.1  pyruvate dehydrogenase (acetyl-transferring)
Enzymes of 2-oxocarboxylic acid metabolism [br01601.html] > 2-Oxoacid oxidizing enzymes

This ortholog is pyruvate dehydrogenase E1 component subunit beta.
KEGG ortholog K00162
Symbol: PDHB, pdhB
EC: 1.2.4.1

Genes in model organisms:
Homo sapiens (human): PDHB
Mus musculus (house mouse): Pdhb
Drosophila melanogaster (fruit fly): Pdhb
Caenorhabditis elegans (nematode): pdhb-1
Saccharomyces cerevisiae (budding yeast): PDB1
Arabidopsis thaliana (thale cress): PDH-E1_BETA, AT2G34590, MAB1
Bacillus subtilis subsp. subtilis 168: pdhB
Rattus norvegicus (rat): Pdhb
Danio rerio (zebrafish): pdhb
Schizosaccharomyces pombe (fission yeast): pdb1
Oryza sativa japonica (Japanese rice): OsJ_11888, OsJ_28086, OsJ_29962, 4352803
Synechocystis sp. PCC 6803: pdhB

Cross-references:
COG: COG0022
GO: 0004739

References:
Fries M et al. Reaction mechanism of the heterotetrameric (alpha2beta2) E1 component of 2-oxo acid dehydrogenase multienzyme complexes. Biochemistry 42:6996-7002 (2003) doi:10.1021/bi027397z
Kato M et al. Structural basis for inactivation of the human pyruvate dehydrogenase complex by phosphorylation: role of disordered phosphorylation loops. Structure 16:1849-59 (2008) doi:10.1016/j.str.2008.10.010
Ho L and Patel MS. Cloning and cDNA sequence of the beta-subunit component of human pyruvate dehydrogenase complex. Gene 86:297-302 (1990) PMID:2323578
